# Riboneogenesis (SMP0002406, PW002511)

Organism: Saccharomyces cerevisiae
Category: Metabolite Pathway / Metabolic

## Summary
The riboneogenesis pathway is in charge of converting 3 carbon units into ribose. This pathway involves the conversion of fructose 6 phosphate which can be derived from the gluconeogenesis pathway. Fructose 6 phosphate reacts with a glyceraldehyde 3 phosphate through a transketolase resulting in the release of erythrose 4 phosphate and xylulose 5 phosphate. Erythrose 4 phosphate reacts with a dihydroxyacetone phosphate resulting in a release of sedoheptulose 1,7-biphosphate. Sedoheptulose 1,7-biphosphate is transformed by SHB17 resulting in the release of sedoheptulose 7 phosphate and a phosphate. Sedoheptulose 7 phosphate reacts with a glyceraldehyde 3 phosphate through a transketolase resulting in the release of xylulose 5 phosphate and ribose 5 phosphate. Ribose 5 phosphate can react with reversibly through a ribose 5 phosphate ketol-isomerase resulting in the release of ribulose 5 phosphate. Xylulose 5 phosphate can react reversibly through a ribulose 5 phosphate 3-epimerase resulting in the release of ribulose 5 phosphate.

## Proteins
Ribose-5-phosphate isomerase (RKI1, Q12189); Ribulose-phosphate 3-epimerase (RPE1, P46969); Transketolase 2 (TKL2, P33315); Transketolase 1 (TKL1, P23254); SedoHeptulose 1,7-Bisphosphatase (SHB17, P36136)

## Metabolites
D-Erythrose 4-phosphate; D-Glyceraldehyde 3-phosphate; D-Ribose 5-phosphate; D-Ribulose 5-phosphate; D-Sedoheptulose 7-phosphate; Dihydroxyacetone phosphate; Phosphate; Sedoheptulose 1,7-bisphosphate; Water; Xylulose 5-phosphate; β-D-Fructose 6-phosphate

## Steps
1. D-Glyceraldehyde 3-phosphate + β-D-Fructose 6-phosphate <=> Xylulose 5-phosphate + D-Erythrose 4-phosphate; catalyst: Transketolase (TKL1, TKL2)
2. Xylulose 5-phosphate <=> D-Ribulose 5-phosphate; catalyst: Ribulose-phosphate 3-epimerase (RPE1); EC 5.1.3.1
3. Dihydroxyacetone phosphate + D-Erythrose 4-phosphate <=> Sedoheptulose 1,7-bisphosphate
4. Water + Sedoheptulose 1,7-bisphosphate => Phosphate + D-Sedoheptulose 7-phosphate; catalyst: SedoHeptulose 1,7-Bisphosphatase (SHB17); EC 3.1.3.37
5. D-Glyceraldehyde 3-phosphate + D-Sedoheptulose 7-phosphate <=> Xylulose 5-phosphate + D-Ribose 5-phosphate; catalyst: Transketolase (TKL1, TKL2)
6. D-Ribose 5-phosphate <=> D-Ribulose 5-phosphate; catalyst: Ribose-5-phosphate isomerase (RKI1)

## References
PMID 21663798, PMID 8226984, PMID 1737042, PMID 9169875, PMID 7916691, PMID 7900426, PMID 7813418, PMID 8196765, PMID 24374639, PMID 14562095, PMID 9200815, PMID 9169874, PMID 8929392